Pathway: L-tryptophan biosynthesis
Organism: Legionella pneumophila subsp. pneumophila (strain Philadelphia 1 / ATCC 33152 / DSM 7513)

Class: Amino-acid biosynthesis

Sub-pathway: L-tryptophan from chorismate
Step 2 of 5: Anthranilate phosphoribosyltransferase, gene trpD (lpg0834), UniProt Q5ZX98, EC 2.4.2.18
  N-(5-phospho-beta-D-ribosyl)anthranilate + diphosphate = 5-phospho-alpha-D-ribose 1-diphosphate + anthranilate [RHEA:11768]
  Cofactors: Mg(2+)
  Evidence for the pathway: by sequence model
Step 3 of 5: N-(5'-phosphoribosyl)anthranilate isomerase, gene trpF (lpg1303), UniProt Q5ZVY5, EC 5.3.1.24
  N-(5-phospho-beta-D-ribosyl)anthranilate = 1-(2-carboxyphenylamino)-1-deoxy-D-ribulose 5-phosphate [RHEA:21540]
  Evidence for the pathway: by sequence model
Step 4 of 5: Indole-3-glycerol phosphate synthase, gene trpC (lpg0833), UniProt Q5ZX99, EC 4.1.1.48
  1-(2-carboxyphenylamino)-1-deoxy-D-ribulose 5-phosphate + H(+) = (1S,2R)-1-C-(indol-3-yl)glycerol 3-phosphate + CO2 + H2O [RHEA:23476]
  Evidence for the pathway: by sequence model
Step 5 of 5: Tryptophan synthase alpha chain, gene trpA (lpg1305), UniProt Q5ZVY3, EC 4.2.1.20
  (1S,2R)-1-C-(indol-3-yl)glycerol 3-phosphate + L-serine = D-glyceraldehyde 3-phosphate + L-tryptophan + H2O [RHEA:10532]
  Function: The alpha subunit is responsible for the aldol cleavage of indoleglycerol phosphate to indole and glyceraldehyde 3-phosphate.
  Evidence for the pathway: by sequence model
Step 5 of 5: Tryptophan synthase beta chain, gene trpB (lpg1304), UniProt Q5ZVY4, EC 4.2.1.20
  (1S,2R)-1-C-(indol-3-yl)glycerol 3-phosphate + L-serine = D-glyceraldehyde 3-phosphate + L-tryptophan + H2O [RHEA:10532]
  Cofactors: pyridoxal 5'-phosphate
  Evidence for the pathway: by sequence model
